Pathway: pentose phosphate pathway
Organism: Solanum tuberosum (Potato)

Class: Carbohydrate degradation

Member: Transketolase, chloroplastic, UniProt Q43848, EC 2.2.1.1
  D-sedoheptulose 7-phosphate + D-glyceraldehyde 3-phosphate = aldehydo-D-ribose 5-phosphate + D-xylulose 5-phosphate [RHEA:10508]
  Cofactors: Mg(2+), Ca(2+), Mn(2+), Co(2+), thiamine diphosphate
  Location: Plastid, chloroplast thylakoid membrane
  Evidence for the pathway: curator inference

Sub-pathway: D-ribulose 5-phosphate from D-glucose 6-phosphate (oxidative stage)
Step 1 of 3: Glucose-6-phosphate 1-dehydrogenase, cytoplasmic isoform, gene G6PDH, UniProt P37830, EC 1.1.1.49
  D-glucose 6-phosphate + NADP(+) = 6-phospho-D-glucono-1,5-lactone + NADPH + H(+) [RHEA:15841] PMID:8180621
  Regulation: Regulated by metabolites.
  Location: Cytoplasm
  Evidence for the pathway: experimental (PMID:8180621)
Step 1 of 3: Glucose-6-phosphate 1-dehydrogenase, chloroplastic, UniProt Q43839, EC 1.1.1.49
  D-glucose 6-phosphate + NADP(+) = 6-phospho-D-glucono-1,5-lactone + NADPH + H(+) [RHEA:15841] PMID:9341136
  Regulation: Regulated by metabolites. Post-translationally inactivated by cysteine-mediated redox modification via the ferredoxin-thioredoxin system in the light and this avoids futile cycles with photosynthetic CO2 fixation.
  Location: Plastid, chloroplast
  Function: Catalyzes the rate-limiting step of the oxidative pentose-phosphate pathway, which represents a route for the dissimilation of carbohydrates besides glycolysis. The main function of this enzyme is to provide reducing power (NADPH) and pentose phosphates for fatty acid and nucleic acid synthesis which are involved in membrane synthesis and cell division.
  Evidence for the pathway: experimental (PMID:9341136)
